Candidate Homo sapiens genes, from OCR of the figure and alias matching: SPR, TH, AR, COMT, DBH, PNMT, MPG

Caption: Flow diagram of the monoamine neurotransmitter biosynthesis pathway. The initial substrates for dopamine and serotonin synthesis are aromatic amino acids tyrosine and tryptophan that enter the brain via the large neutral amino acid transporter. They are hydroxylated by tyrosine hydroxylase (TH) and tryptophan hydroxylase (TPH) to levodopa (l-dopa) and 5-hydroxytryptophan (5-HTP), respectively, and are both subsequently decarboxylated by aromatic l-amino acid decarboxylase (AADC) to yield the active neurotransmitters dopamine and serotonin. AADC activity is dependent on its cofactor pyridoxal 5 phosphate. Dopamine and serotonin are further catabolized by monoamine oxidase (MAO) and catechol-O-methyl transferase (COMT) to form 3-methyl 4-hydroxyphenylglycol (MHPG) and homovanillic acid (HVA) from dopamine and 5-hydroxyindoleacetic acid (5-HIAA) from serotonin. These are the stable metabolites measured in the cerebrospinal fluid for neurotransmitter analysis, and are often the key to diagnosis of a childhood monoamine neurotransmitter disorder. l-dopa is metabolised by COMT to 3-OMethyldopa (3-OMD) and then Vanillactic acid (VLA). Both tyrosine hydroxylase and tryptophan hydroxylase activity require the co-factor tetrahydrobiopterin (BH4). Therefore enzymatic deficiencies in the pterin synthesis pathway that affect the levels of this essential cofactor will lead to reduced levels of the monoamine neurotransmitters. BH4 is synthesized in four steps from guanosine triphosphate (GTP) that are dependent on the enzyme activity of guanine triphosphate cyclohydrolase 1 (GTPCH 1), 6-pyruvoyl-tetrahydrobiopterin synthase (PTPS), aldose reductase (AR), and sepiapterin reductase (SPR). The major site of regulation of BH4 biosynthesis is at the level of GTP cyclohydrolase. After coupling as an active co-factor to the aromatic amino hydroxylases (tyrosine and tryptophan hydroxylase), BH4 is regenerated through oxidation by tetrahydrobiopterin-4α-carbinolamine to form quinoid dihydrobiopterin (qBH2) and is subsequently converted back to the active co-factor by dihydrobiopteridine reductase (DHPR). The biogenic amines are illustrated in blue boxes, with the sites of enzyme or cofactor deficiency leading to neurotransmitter disorder highlighted in red boxes with corresponding key for abbreviations used. AD aldehyde dehydrogenase, DOPAC 3,4-dihydroxyphenylacetic acid, DBH dopamine β hydroxylase, GTPCH guanosine triphosphate cyclohydrolase, H 2NP 2 dihydroneopterin triphosphate, 3-MT 3-methoxytyramine, PCD pterin-4α-carbinolamine dehydratase, PLP pyridoxal phosphate, PNMT phenylethanolamine N-methyltransferase, TH tyrosine hydroxylase, VMA vanillylmandelic acid
Paper: Clinical Features and Pharmacotherapy of Childhood Monoamine Neurotransmitter Disorders. J. Ng, et al. Paediatr Drugs. 2014;16(4):275-291. PMC4102824, Fig. 1
Pathway figure: Flow diagram of the monoamine neurotransmitter biosynthesis pathway
